Napepld, N-acyl phosphatidylethanolamine phospholipase D (Rattus norvegicus)

Lipid-related gene in the LIPID MAPS Proteome Database (LMP013147). Gene ID 296757. UniProt Q769K2.

Synonyms: NAPE-PLD;
Alternate names: N-acyl-phosphatidylethanolamine-hydrolyzing phospholipase D; NAPE-hydrolyzing phospholipase D;
Map Location: 4q11
EC Number: 3.1.4.54;
Summary: an atypical phospholipase D that catalyzes the conversion of N-acyl-phosphatidylethanolamines to anandamide and other N-acylethanolamines but has no activity with phosphatidylcholine or phosphatidylethanolamine [RGD, Feb 2006]
Catalytic Activity: An N-acylphosphatidylethanolamine + H(2)O = an N-acylethanolamine + a 1,2-diacylglycerol 3-phosphate.
Cofactor: Name=Zn(2+); Xref=ChEBI:CHEBI:29105; Evidence= ; Note=Binds 1 or 2 zinc ions per subunit. ;
Enzyme Regulation: Activity is stimulated by divalent cations
Function: Hydrolyzes N-acyl-phosphatidylethanolamines (NAPEs) to produce N-acylethanolamines (NAEs) and phosphatidic acid. Responsible for the generation of anandamide (N- arachidonoylethanolamine), the ligand of cannabinoid and vanilloid receptors. {ECO:0000269 PubMed:14634025, ECO:0000269 PubMed:16527816}.
Similarity: Belongs to the NAPE-PLD family
Subcellular Location: Membrane .
Subunit: Monomer. {ECO:0000269 PubMed:14634025, ECO:0000269 PubMed:16527816}.
KEGG pathways: Retrograde endocannabinoid signaling
Reactome pathways: Biosynthesis of A2E, implicated in retinal degradation; Disease; Diseases associated with visual transduction; Retinoid cycle disease events; Signal Transduction; The canonical retinoid cycle in rods (twilight vision); Visual phototransduction
GO function: N-acylphosphatidylethanolamine-specific phospholipase D activity (IEA); phospholipase activity (IMP); zinc ion binding (IEA)
GO process: phospholipid catabolic process (IEA); phospholipid metabolic process (TAS)
GO component: extracellular vesicular exosome (IEA); membrane (IEA)
Domains: Beta-lactamase-like; N-acyl-phosphatidylethanolamine-hydrolysing phospholipase D